D-glycero-D-manno-heptose 7-phosphate biosynthesis in Escherichia coli O6:H1 (strain CFT073 / ATCC 700928 / UPEC)

Class: Carbohydrate biosynthesis

Sub-pathway: D-glycero-alpha-D-manno-heptose 7-phosphate and D-glycero-beta-D-manno-heptose 7-phosphate from sedoheptulose 7-phosphate
Step 1 of 1: Phosphoheptose isomerase, gene gmhA (c0372), UniProt P63226, EC 5.3.1.28
  2 D-sedoheptulose 7-phosphate = D-glycero-alpha-D-manno-heptose 7-phosphate + D-glycero-beta-D-manno-heptose 7-phosphate [RHEA:27489]
  Cofactors: Zn(2+)
  Location: Cytoplasm
  Function: Catalyzes the isomerization of sedoheptulose 7-phosphate in D-glycero-D-manno-heptose 7-phosphate.
  Evidence for the pathway: by sequence model
